POPDC2 (Homo sapiens): relations recorded in Comparative Toxicogenomics Database
Gene-to-gene relations here were derived automatically, often by joining two papers through a shared chemical. They need not mean that one gene acts on the other.

POPDC2 has its expression controlled by DDIT4-AS1 [PMID 33656867].
POPDC2 is affected by Arsenic Trioxide [PMID 20458559]; N(alpha)-methyl-L-tryptophan [PMID 31054353]; S-(1,2-dichlorovinyl)-L-cysteine [PMID 35811015]; acrylamide [PMID 32763439]; aristolochic acid A [PMID 33212167]; benzo[a]pyrene [PMID 20064835, 22228805, 27901495]; benzo[e]pyrene [PMID 30157460]; bis(2-ethylhexyl) phthalate [PMID 31163220]; bisphenol A [PMID 37567409]; cisplatin [PMID 27392435]; doxorubicin [PMID 29803840]; formaldehyde [PMID 23649840]; isotretinoin [PMID 20436886]; lipopolysaccharide [PMID 35811015]; methapyrilene [PMID 30157460]; panobinostat [PMID 26733615]; paracetamol [PMID 29067470]; quercetin [PMID 21632981]; rotenone [PMID 28374803, 29955902]; testosterone [PMID 33359661]; thapsigargin [PMID 22378314]; triclosan [PMID 30510588].